CD244: innate immunity interactions
Curated in InnateDB. Organism: Homo sapiens.

- Complex of 3 interactors (physical association). anti tag coimmunoprecipitation, PMID 16983070; peptide array, PMID 19150402; anti bait coimmunoprecipitation, natural killer cell, lymphoma cell line, PMID 15187115; affinity chromatography technology, PMID 11477068; affinity chromatography technology, PMID 15169881